EC 3.2.1.116: glucan 1,4-alpha-maltotriohydrolase (BRENDA)
Reaction: Hydrolysis of (1->4)-alpha-D-glucosidic linkages in amylaceous polysaccharides, to remove successive maltotriose residues from the non-reducing chain ends
Class: Hydrolases > Glycosylases > Glycosidases, i.e. enzymes that hydrolyse O- and S-glycosyl compounds
Synonyms: AMTS, AmyA, exo-maltotriohydrolase, glucan 1,4-alpha-maltotriohydrolase, maltotriohydrolase, maltotriohydrolase, exo-, maltotriose-producing alpha-amylase
MetaCyc pathways: glycogen biosynthesis I (from ADP-D-Glucose); glycogen degradation I; starch degradation IV; starch degradation V; trehalose biosynthesis V
BRENDA pathways: glycogen biosynthesis; starch degradation
KEGG pathways: Biosynthesis of secondary metabolites; Starch and sucrose metabolism

Protein:
- Streptomyces griseus, Microbacterium imperiale, Natronococcus sp., Natronococcus sp. Ah-36, Thermobifida fusca, Thermobifida fusca NTU22, Kitasatospora sp. MK-1785 [Nakakuki 1984, Takasaki 1991, Kobayashi 1992, Yang 2004, Wu 2014, Kamon 2015, Wu 2017a, Wu 2017b]
- A0A0A0Q4S7; Microbulbifer thermotolerans, Microbulbifer thermotolerans DAU221 [Lee 2015a, Lee 2015b]

Substrates and products:
- does not hydrolyze maltose and maltotriose; Microbacterium imperiale [Wu 2014]
- enzyme has transferase activity using maltopentaose or maltotetraose as substrates; Natronococcus sp., Natronococcus sp. Ah-36 [Kobayashi 1992]
- no hydrolysis of alpha-1,6-glucosidic linkages; Microbacterium imperiale [Takasaki 1991]
- not: alpha-cyclodextrin, pullulan; Microbacterium imperiale, Natronococcus sp., Natronococcus sp. Ah-36 [Takasaki 1991, Kobayashi 1992]
- not: maltotriose, maltose, beta-cyclodextrin; Natronococcus sp., Natronococcus sp. Ah-36 [Kobayashi 1992]
- the enzyme exhibits transglycosylation activity toward phenolic and alcoholic compounds. It can not degrade pullulan; Kitasatospora sp. MK-1785 [Kamon 2015]
- 3 glycogen + H2O -> 4 maltotriose (from oyster, slow hydrolysis; product: additional small amounts of maltose and glucose, alpha-configuration); Natronococcus sp. [Kobayashi 1992]
- 3 glycogen + H2O -> 4 maltotriose (product: main product); Microbacterium imperiale [Takasaki 1991]
- amylopectin + H2O -> maltotriose (product: additional small amounts of maltose and glucose, alpha-configuration); Natronococcus sp. [Kobayashi 1992]
- amylopectin + H2O -> maltotriose (product: main product); Microbacterium imperiale [Takasaki 1991]
- amylopectin + H2O -> maltotriose + ? (96.7% of the activity as compared to soluble starch); Kitasatospora sp. MK-1785 [Kamon 2015]
- amylopectin + H2O -> maltotriose + ? (average chain length 28, hydrolyzed through combined exo- and endo-action. In the initial hydrolysis stage, the exo-action of the enzyme is predominant with slow reduction in molecular weight and little changes in the internal chains of amylopection. With increasing hydrolysis, the transglycosylation reactions increase, and then the percentage of maltotriose in the soluble oligosaccharides decrease. The enzyme completely prevents the starch retrogradation at the degree of hydrolysis higher than 15.9%, because of the increased shorter outer chains and low molecular weight dextrins); Microbacterium imperiale [Wu 2017a]
- amylose + H2O -> maltotriose; Natronococcus sp. [Kobayashi 1992]
- amylose + H2O -> maltotriose (partially oxidized potato amylose); Streptomyces griseus [Nakakuki 1984]
- amylose + H2O -> maltotriose (product: main product); Microbacterium imperiale [Takasaki 1991]
- amylose + H2O -> maltotriose + ? (89.6% of the activity as compared to soluble starch); Kitasatospora sp. MK-1785 [Kamon 2015]
- beta-cyclodextrin + H2O -> maltotriose (product: main product); Microbacterium imperiale [Takasaki 1991]
- beta-dextrin-1 + H2O -> maltotriose + ? (average chain length 21); Microbacterium imperiale [Wu 2017a]
- beta-dextrin-2 + H2O -> maltotriose + ? (average chain length 17); Microbacterium imperiale [Wu 2017a]
- beta-dextrin-3 + H2O -> maltotriose + ? (average chain length 12); Microbacterium imperiale [Wu 2017a]
- corn amylopectin + H2O -> maltotriose + D-maltose + D-glucose; Microbacterium imperiale [Wu 2014]
- corn amylose + H2O -> maltotriose + D-maltose + D-glucose (better substrate than corn starch or corn amylopectin); Microbacterium imperiale [Wu 2014]
- corn starch + H2O -> maltotriose + D-maltose; Microbacterium imperiale [Wu 2014]
- gamma-cyclodextrin + H2O -> ?; Natronococcus sp. [Kobayashi 1992]
- gamma-cyclodextrin + H2O -> maltotriose + maltose (30.0% of the activity as compared to soluble starch); Kitasatospora sp. MK-1785 [Kamon 2015]
- glycogen + H2O -> maltotriose + ? (79.4% of the activity as compared to soluble starch); Kitasatospora sp. MK-1785 [Kamon 2015]
- maize starch + H2O -> maltotriose + ? (the enzyme hydrolyzes starch through combined exo- and endo-action, and favors the production of maltotriose. The short-length chains (degree of polymerization 13-30) and long-length chains (degree of polymerization above 130) are nearly simultaneously hydrolyzed by the enzyme. Thus, medium-length chains with a degree of polymerization of 30-130 accumulate after moderate hydrolysis); Microbacterium imperiale [Wu 2017b]
- maltoheptaose + H2O -> maltotriose; Microbacterium imperiale [Wu 2014]
- maltoheptaose + H2O -> maltotriose (product: main product, additional small amounts of maltose and glucose, alpha-configuration); Natronococcus sp. [Kobayashi 1992]
- maltohexaose + H2O -> maltotriose + ?; Microbacterium imperiale, Kitasatospora sp. MK-1785 [Wu 2014, Kamon 2015]
- maltohexaose + H2O -> maltotriose + ? (product: alpha-configuration); Microbacterium imperiale, Natronococcus sp., Natronococcus sp. Ah-36 [Takasaki 1991, Kobayashi 1992]
- maltohexaose + H2O -> maltotriose + ? (product: main product, additional small amounts of maltose and glucose); Natronococcus sp., Natronococcus sp. Ah-36 [Kobayashi 1992]
- maltooligosaccharide + H2O -> maltotriose (enzyme hydrolyzes maltooligosaccharides larger than maltotriose by an exo-mechanism from the nonreducing end; product: alpha-configuration); Streptomyces griseus [Nakakuki 1984]
- maltooligosaccharide + H2O -> maltotriose (hydrolysis of maltohexaose, maltopentaose, maltotetraose and maltotriose; product: alpha-configuration); Microbacterium imperiale [Takasaki 1991]
- maltooligosaccharide + H2O -> maltotriose (ranging from maltotetraose to maltoheptaose, not: maltotriose, maltose; product: alpha-configuration); Natronococcus sp. [Kobayashi 1992]
- maltopentaose + H2O -> maltotriose + D-maltose; Microbacterium imperiale [Wu 2014]
- maltopentaose + H2O -> maltotriose + D-maltose (product: additional small amounts of glucose); Natronococcus sp. [Kobayashi 1992]
- maltopentaose + H2O -> maltotriose + D-maltose (product: alpha-configuration); Microbacterium imperiale, Natronococcus sp. [Takasaki 1991, Kobayashi 1992]
- maltopentaose + H2O -> maltotriose + maltose; Kitasatospora sp. MK-1785 [Kamon 2015]
- maltotetraose + H2O -> maltotriose + D-glucose; Microbacterium imperiale [Wu 2014]
- maltotetraose + H2O -> maltotriose + D-glucose (product: alpha-configuration, additional product: D-maltose); Microbacterium imperiale, Natronococcus sp. [Takasaki 1991, Kobayashi 1992]
- maltotetraose + H2O -> maltotriose + glucose; Kitasatospora sp. MK-1785 [Kamon 2015]
- maltotriose + H2O -> maltose + D-glucose (slow hydrolysis; product: alpha-configuration); Microbacterium imperiale [Takasaki 1991]
- raw sago starch + H2O -> maltotriose + ?; Thermobifida fusca, Thermobifida fusca NTU22 [Yang 2004]
- short-chain amylose + H2O -> maltotriose (DP, 17, most rapid hydrolysis; product: additional small amounts of maltose and glucose); Natronococcus sp. [Kobayashi 1992]
- short-chain amylose + H2O -> maltotriose (DP, 17, most rapid hydrolysis; product: alpha-configuration); Natronococcus sp. [Kobayashi 1992]
- short-chain amylose + H2O -> maltotriose (product: alpha-configuration); Streptomyces griseus [Nakakuki 1984]
- short-chain amylose + H2O -> maltotriose (product: major initial product, prolonged action leads to gradual hydrolysis of maltotriose to glucose and maltose); Streptomyces griseus [Nakakuki 1984]
- soluble starch + H2O -> maltotriose + ?; Thermobifida fusca, Thermobifida fusca NTU22, Microbulbifer thermotolerans, Microbulbifer thermotolerans DAU221 [Yang 2004, Lee 2015b]
- soluble starch + H2O -> maltotriose + ? (the Km and Vmax values for the hydrolysis of soluble starch are 1.08 mg/ml and 1.736 mM maltotriose/mg protein/min, respectively); Microbulbifer thermotolerans, Microbulbifer thermotolerans DAU221 [Lee 2015a]
- soluble starch + H2O -> maltotriose + ? (the enzyme produces maltotriose as the principal product from starch); Kitasatospora sp. MK-1785 [Kamon 2015]
- starch + H2O -> maltotriose + ? (soluble; product: additional small amounts of maltose and glucose, alpha-configuration); Natronococcus sp. [Kobayashi 1992]
- starch + H2O -> maltotriose + ? (soluble; product: initial main product, proceeded reaction results in 55-60% maltotriose, 10-20% maltose, 1-3% glucose, 20-40% higher oligosaccharides); Microbacterium imperiale [Takasaki 1991]
- starch + H2O -> maltotriose + D-maltose + D-glucose; Microbacterium imperiale [Wu 2014]
- waxy maize starch + H2O -> maltotriose + ? (the enzyme prefers the external chains to the internal chains for hydrolysis); Microbacterium imperiale [Wu 2017a]

Metals and ions:
- not influenced by Mg2+, Ca2+, Cs2+, Li+, and Mn2+; Microbulbifer thermotolerans [Lee 2015a]
- Ca2+ (slightly enhances activity); Kitasatospora sp. MK-1785 [Kamon 2015]
- CsCl (can partially substitute for NaCl at higher concentrations); Natronococcus sp. [Kobayashi 1992]
- KCl (can partially substitute for NaCl at higher concentrations); Natronococcus sp. [Kobayashi 1992]
- Li+ (slightly enhances activity); Kitasatospora sp. MK-1785 [Kamon 2015]
- Mg2+ (slightly enhances activity); Kitasatospora sp. MK-1785 [Kamon 2015]
- NaCl (high concentrations of NaCl (0.5, 1, 1.5, 2, 3, and 4 M) slightly decreases the activity); Microbulbifer thermotolerans [Lee 2015b]
- NaCl (requirement, maximum activity at 2.5 M NaCl, no activity below 1 M NaCl); Natronococcus sp. [Kobayashi 1992]
- RbCl (can partially substitute for NaCl at higher concentrations); Natronococcus sp. [Kobayashi 1992]
- Sn2+ (slightly enhances activity); Kitasatospora sp. MK-1785 [Kamon 2015]

Inhibitors (-):
- not inhibited by 1 mM iodoacetic acid, 1 mM phenylmethylsulfonyl fluoride; Natronococcus sp. [Kobayashi 1992]
- acetone (20% (v/v), 2 h, 20°C, 12% loss of activity); Microbulbifer thermotolerans [Lee 2015b]
- alpha-cyclodextrin (competitive inhibitor, 0.25%); Natronococcus sp. [Kobayashi 1992]
- Ba2+; Kitasatospora sp. MK-1785 [Kamon 2015]
- Benzene (20% (v/v), 2 h, 20°C, 7% loss of activity); Microbulbifer thermotolerans [Lee 2015b]
- beta-cyclodextrin (competitive inhibitor, 0.025%); Natronococcus sp. [Kobayashi 1992]
- Ca2+ (1 mM, 33% inhibition); Natronococcus sp. [Kobayashi 1992]
- chloroform (20% (v/v), 2 h, 20°C, 71% loss of activity); Microbulbifer thermotolerans [Lee 2015b]
- Co2+; Kitasatospora sp. MK-1785 [Kamon 2015]
- Co2+ (10 mM, 47% loss of activity); Microbulbifer thermotolerans [Lee 2015b]
- Co2+ (53% residual activity at 10 mM); Microbulbifer thermotolerans [Lee 2015a]
- Cu2+; Kitasatospora sp. MK-1785 [Kamon 2015]
- Cu2+ (10 mM, 81% loss of activity); Microbulbifer thermotolerans [Lee 2015b]
- Cu2+ (19% residual activity at 10 mM); Microbulbifer thermotolerans [Lee 2015a]
- EDTA; Kitasatospora sp. MK-1785 [Kamon 2015]
- EDTA (10 mM, 83% loss of activity); Microbulbifer thermotolerans [Lee 2015b]
- EDTA (23% residual activity at 10 mM); Microbulbifer thermotolerans [Lee 2015a]
- ethanol (20% (v/v), 2 h, 20°C, 39% loss of activity); Microbulbifer thermotolerans [Lee 2015b]
- Fe3+ (10 mM, 81% loss of activity); Microbulbifer thermotolerans [Lee 2015b]
- Fe3+ (19% residual activity at 10 mM); Microbulbifer thermotolerans [Lee 2015a]
- Hg2+ (1 mM); Thermobifida fusca [Yang 2004]
- Hg2+ (10 mM, 83% loss of activity); Microbulbifer thermotolerans [Lee 2015b]
- Hg2+ (17% residual activity at 10 mM); Microbulbifer thermotolerans [Lee 2015a]
- Hg2+ (weak, 1 mM: 15% inhibition, 10 mM: 75% inhibition); Natronococcus sp. [Kobayashi 1992]
- methanol (20% (v/v), 2 h, 20°C, 44% loss of activity); Microbulbifer thermotolerans [Lee 2015b]
- Mn2+; Kitasatospora sp. MK-1785 [Kamon 2015]
- N-bromosuccinimide (1 mM, 73% inhibition); Natronococcus sp. [Kobayashi 1992]
- n-butanol (20% (v/v), 2 h, 20°C, 49% loss of activity); Microbulbifer thermotolerans [Lee 2015b]
- Ni2+; Kitasatospora sp. MK-1785 [Kamon 2015]
- Ni2+ (1 mM, 33% inhibition); Natronococcus sp. [Kobayashi 1992]
- Ni2+ (10 mM, 23% loss of activity); Microbulbifer thermotolerans [Lee 2015b]
- Ni2+ (77% residual activity at 10 mM); Microbulbifer thermotolerans [Lee 2015a]
- SDS (0.1%, 80% inhibition); Natronococcus sp. [Kobayashi 1992]
- Urea (1 M, 74% inhibition); Natronococcus sp. [Kobayashi 1992]
- Zn2+; Kitasatospora sp. MK-1785 [Kamon 2015]
- Zn2+ (10 mM, 82% loss of activity); Microbulbifer thermotolerans [Lee 2015b]
- Zn2+ (18% residual activity at 10 mM); Microbulbifer thermotolerans [Lee 2015a]
- ZnCl2 (1 mM, complete inhibition); Natronococcus sp. [Kobayashi 1992]

Ki:
- 0.41 mM for beta-cyclodextrin (pH 9, 50°C, 0.025%); Natronococcus sp. [Kobayashi 1992]
- 1.63 mM for alpha-cyclodextrin (pH 9, 50°C, 0.25%); Natronococcus sp. [Kobayashi 1992]

KM:
- Km-value for soluble starch is 0.88 mg/ml; Thermobifida fusca [Yang 2004]
- 19 mM for amylose (pH 9, 50°C, DP, 17, Km-value shown as glucose equivalents); Natronococcus sp. [Kobayashi 1992]
- 23.8 mM for maltotetraose (pH 6.0, 37°C); Kitasatospora sp. MK-1785 [Kamon 2015]
- 25 mM for starch (pH 9, 50°C, soluble, Km-value shown as glucose equivalents); Natronococcus sp. [Kobayashi 1992]
- 33.9 mM for amylose (pH 6.0, 37°C); Kitasatospora sp. MK-1785 [Kamon 2015]
- 37.9 mM for maltopentaose (pH 6.0, 37°C); Kitasatospora sp. MK-1785 [Kamon 2015]
- 42 mM for glycogen (pH 9, 50°C, from oyster, Km-value shown as glucose equivalents); Natronococcus sp. [Kobayashi 1992]
- 49 mM for amylopectin (pH 9, 50°C, Km-value shown as glucose equivalents); Natronococcus sp. [Kobayashi 1992]
- 6.8 mM for gamma-cyclodextrin (pH 9, 50°C, Km-value shown as glucose equivalents); Natronococcus sp. [Kobayashi 1992]
- for amylopectin (Km-value: 8.1 mg/ml, pH 6.5, 50°C); Microbacterium imperiale [Wu 2017a]
- for beta-dextrin-1 (Km-value: 3.7 mg/ml, pH 6.5, 50°C); Microbacterium imperiale [Wu 2017a]
- for beta-dextrin-2 (Km-value: 2.1 mg/ml, pH 6.5, 50°C); Microbacterium imperiale [Wu 2017a]
- for beta-dextrin-3 (Km-value: 1.0 mg/ml, pH 6.5, 50°C); Microbacterium imperiale [Wu 2017a]
- for soluble starch (KM-value: 1.08 mg/ml); Microbulbifer thermotolerans [Lee 2015b]

kcat:
- 14.7 s-1 for maltotetraose (pH 6.0, 37°C); Kitasatospora sp. MK-1785 [Kamon 2015]
- 19.4 s-1 for amylopectin (pH 6.5, 50°C); Microbacterium imperiale [Wu 2017a]
- 26.5 s-1 for beta-dextrin-1 (pH 6.5, 50°C); Microbacterium imperiale [Wu 2017a]
- 33 s-1 for beta-dextrin-2 (pH 6.5, 50°C); Microbacterium imperiale [Wu 2017a]
- 37.2 s-1 for beta-dextrin-3 (pH 6.5, 50°C); Microbacterium imperiale [Wu 2017a]
- 53.8 s-1 for amylose (pH 6.0, 37°C); Kitasatospora sp. MK-1785 [Kamon 2015]
- 58.1 s-1 for maltopentaose (pH 6.0, 37°C); Kitasatospora sp. MK-1785 [Kamon 2015]

kcat/KM:
- 1580 mM-1 s-1 for amylose (pH 6.0, 37°C); Kitasatospora sp. MK-1785 [Kamon 2015]
- 1640 mM-1 s-1 for maltopentaose (pH 6.0, 37°C); Kitasatospora sp. MK-1785 [Kamon 2015]
- 617 mM-1 s-1 for maltotetraose (pH 6.0, 37°C); Kitasatospora sp. MK-1785 [Kamon 2015]
- for amylopectin (Km-value: 19.4 mg/ml*min, pH 6.5, 50°C); Microbacterium imperiale [Wu 2017a]
- for beta-dextrin-1 (Km-value: 26.5 mg/ml*min, pH 6.5, 50°C); Microbacterium imperiale [Wu 2017a]
- for beta-dextrin-2 (Km-value: 33.0 mg/ml*min, pH 6.5, 50°C); Microbacterium imperiale [Wu 2017a]
- for beta-dextrin-3 (Km-value: 37.2 mg/ml*min, pH 6.5, 50°C); Microbacterium imperiale [Wu 2017a]

Specific activity:
- 160 µmol/min/mg (pH 9, 50°C); Natronococcus sp. [Kobayashi 1992]

Localisation:
- extracellular; Microbacterium imperiale, Natronococcus sp. [Takasaki 1991, Kobayashi 1992]

Subunits:
- x * 25500, SDS-PAGE; Microbacterium imperiale [Takasaki 1991]
- x * 50000, SDS-PAGE; Microbacterium imperiale [Wu 2014]
- x * 57000, SDS-PAGE; Kitasatospora sp. MK-1785 [Kamon 2015]
- x * 80000, SDS-PAGE; Microbulbifer thermotolerans [Lee 2015a]
- monomer (1 * 64000, SDS-PAGE); Thermobifida fusca [Yang 2004]
- monomer (1 * 74000, SDS-PAGE); Natronococcus sp. [Kobayashi 1992]

Molecular weight:
- 25500 Da (x * 25500, SDS-PAGE); Microbacterium imperiale [Takasaki 1991]
- 40000 Da (gel filtration); Microbacterium imperiale [Takasaki 1991]
- 50000 Da (x * 50000, SDS-PAGE); Microbacterium imperiale [Wu 2014]
- 57000 Da (SDS-PAGE); Kitasatospora sp. MK-1785 [Kamon 2015]
- 60000 Da (gel filtration); Thermobifida fusca [Yang 2004]
- 64000 Da (1 * 64000, SDS-PAGE); Thermobifida fusca [Yang 2004]
- 74000 Da (1 * 74000, SDS-PAGE); Natronococcus sp. [Kobayashi 1992]
- 76000 Da (gel filtration); Natronococcus sp. [Kobayashi 1992]
- 80000 Da (x * 80000, SDS-PAGE); Microbulbifer thermotolerans [Lee 2015a]

pH optimum:
- 6.35; Microbulbifer thermotolerans [Lee 2015b]
- 6.5; Microbacterium imperiale, Kitasatospora sp. MK-1785 [Wu 2014, Kamon 2015]
- 6.5 (assay at); Microbacterium imperiale [Wu 2017a]
- 6.5-7; Microbacterium imperiale [Takasaki 1991]
- 7; Thermobifida fusca [Yang 2004]
- 7 (assay at); Streptomyces griseus, Microbacterium imperiale [Nakakuki 1984, Takasaki 1991]
- 8.7 (in the presence of 2.5 M NaCl); Natronococcus sp. [Kobayashi 1992]
- 9 (assay at); Natronococcus sp. [Kobayashi 1992]

pH range:
- 5-8.5 (about 35% activity at pH 5.0, about 90% activity at pH 6.0, about 97% activity at pH 7.0, about 65% activity at pH 8.0, about 33% activity at pH 8.5); Microbacterium imperiale [Wu 2014]
- 5.8-8.5 (pH 5.8: about 90% of activity maximum, pH 8.5: about 30% of activity maximum); Microbacterium imperiale [Takasaki 1991]

Temperature optimum:
- 40 °C (assay at); Streptomyces griseus, Microbacterium imperiale [Nakakuki 1984, Takasaki 1991]
- 50 °C; Microbacterium imperiale [Wu 2014]
- 50 °C (30 min); Microbacterium imperiale [Takasaki 1991]
- 50 °C (assay at); Natronococcus sp., Microbacterium imperiale [Kobayashi 1992, Wu 2017a]
- 50 °C (in sodium phosphate buffer (pH 6.0)); Microbulbifer thermotolerans [Lee 2015a, Lee 2015b]
- 55 °C; Kitasatospora sp. MK-1785 [Kamon 2015]
- 55 °C (pH 9, 30 min, in the presence of 2.5 M NaCl); Natronococcus sp. [Kobayashi 1992]
- 60 °C; Thermobifida fusca [Yang 2004]

Temperature range:
- 25-55 °C (about 50% of activity maximum at 25°C and 55°C); Microbacterium imperiale [Takasaki 1991]
- 30-65 °C (about 55% activity at 30°C, about 75% activity at 40°C, 100% activity at 50°C, about 50% activity at 60°C, about 30% activity at 65°C); Microbacterium imperiale [Wu 2014]
- 40-70 °C (40°C: about 50% of maximal activity, 70°C: about 40% of maximal activity); Kitasatospora sp. MK-1785 [Kamon 2015]

pH stability:
- 10.5 (30 min, 50°C, 2.5 M NaCl, 30% loss of activity); Natronococcus sp. [Kobayashi 1992]
- 3.5 (30 min, 50°C, 2.5 M NaCl, 0.5% soluble starch, 80% loss of activity); Natronococcus sp. [Kobayashi 1992]
- 4-8 (the enzyme retains more than 80% activity after 12 h incubation in the pH range from 4.0 to 8.0); Kitasatospora sp. MK-1785 [Kamon 2015]
- 4.2 (30 min, 50°C, 2.5 M NaCl, 80% loss of activity); Natronococcus sp. [Kobayashi 1992]
- 5 (30 min, 50°C, 2.5 M NaCl, 44% loss of activity); Natronococcus sp. [Kobayashi 1992]
- 5-9 (stable in the pH range); Microbacterium imperiale [Takasaki 1991]
- 6-10 (30 min, 50°C, 2.5 M NaCl, 0.5% soluble starch, stable); Natronococcus sp. [Kobayashi 1992]
- 6-8.6 (30 min, 50°C, 2.5 M NaCl, stable); Natronococcus sp. [Kobayashi 1992]

Thermal stability:
- Ca2+ protects against heat inactivation; Microbacterium imperiale [Takasaki 1991]
- soluble starch stabilizes against thermal inactivation, Ca2+ does not enhance thermal stability; Natronococcus sp. [Kobayashi 1992]
- 30 °C (above 90 % activity until 6 h and 80 % activity until 12 h); Microbulbifer thermotolerans [Lee 2015b]
- 30-50 °C (at 30°C, the enzyme maintains approximately above 90% activity until 6 h and 80% activity until 12 h. At 40°C, the enzyme maintains approximately above 90% activity until 2 h, 80% activity until 4 h, 70% activity until 8 h, and 60% activity until 12 h. At 50°C, the enzyme maintains approximately 50% activity until 1 h, 30% activity until 6 h, and 20% activity until 12 h); Microbulbifer thermotolerans [Lee 2015a]
- 40 °C (the preincubated enzyme maintains above 90% activity until 2 h, 80% activity until 4 h, 70% activity until 8 h, and 60% activity until 12 h); Microbulbifer thermotolerans [Lee 2015b]
- 40 °C (unstable above); Microbacterium imperiale [Takasaki 1991]
- 50 °C (30 min, 2.5 M NaCl, pH 4.2: 80% loss of activity, pH 5.0: 44% loss of activity, pH 6.0-8.6: stable, pH 10.5: 30% loss of activity); Natronococcus sp. [Kobayashi 1992]
- 50 °C (the preincubated enzyme maintains 50% activity until 1 h, 30% activity until 6 h, and 20% activity until 12 h); Microbulbifer thermotolerans [Lee 2015b]
- 55 °C (pH 8.0, 30 min, 2.5 M NaCl, 50% loss of activity, no loss of activity in the presence of 0.5% soluble starch); Natronococcus sp. [Kobayashi 1992]
- 55 °C (the enzyme retains more than 80% activity after incubation for 20 min up to 50°C in the presence of 1 mM Ca2+); Kitasatospora sp. MK-1785 [Kamon 2015]
- 60 °C (3 h, about 70% of the activity remains); Thermobifida fusca [Yang 2004]

Stability:
- 0.5% soluble starch stabilizes; Natronococcus sp. [Kobayashi 1992]
- 2.5 M NaCl stabilizes; Natronococcus sp. [Kobayashi 1992]
- activity is irreversibly lost at low ionic strength; Natronococcus sp. [Kobayashi 1992]
- no loss of activity after dialysis; Natronococcus sp. [Kobayashi 1992]
- the enzyme is subjected to proteolysis at N-terminal region of the anterior starch-binding domain CBM20 in the C-terminal region; Kitasatospora sp. MK-1785 [Kamon 2015]
- the enzyme retains significant activity (50%) in the presence up to 2 M NaCl; Microbulbifer thermotolerans [Lee 2015b]

Organic solvents:
- Acetone (20% (v/v), 2 h, 20°C, 12% loss of activity); Microbulbifer thermotolerans [Lee 2015b]
- Acetone (88% activity at 20% (v/v)); Microbulbifer thermotolerans [Lee 2015a]
- benzene (20% (v/v), 2 h, 20°C, 7% loss of activity); Microbulbifer thermotolerans [Lee 2015b]
- benzene (93% activity at 20% (v/v)); Microbulbifer thermotolerans [Lee 2015a]
- chloroform (20% (v/v), 2 h, 20°C, 71% loss of activity); Microbulbifer thermotolerans [Lee 2015b]
- chloroform (29% activity at 20% (v/v)); Microbulbifer thermotolerans [Lee 2015a]
- Ethanol (20% (v/v), 2 h, 20°C, 39% loss of activity); Microbulbifer thermotolerans [Lee 2015b]
- Ethanol (61% activity at 20% (v/v)); Microbulbifer thermotolerans [Lee 2015a]
- hexane (the enzyme exhibits extreme stability toward 20% (v/v) hexane (99% activity)); Microbulbifer thermotolerans [Lee 2015a]
- hexane (the enzyme exhibits extreme stability toward hexane. 1% loss of activity after 2 h at 20°C in 20% (v/v) hexane); Microbulbifer thermotolerans [Lee 2015b]
- Methanol (20% (v/v), 2 h, 20°C, 44% loss of activity); Microbulbifer thermotolerans [Lee 2015b]
- Methanol (56% activity at 20% (v/v)); Microbulbifer thermotolerans [Lee 2015a]
- n-Butanol (20% (v/v), 2 h, 20°C, 49% loss of activity); Microbulbifer thermotolerans [Lee 2015b]
- n-Butanol (51% activity at 20% (v/v)); Microbulbifer thermotolerans [Lee 2015a]

Cloning:
- expressed in Escherichia coli; Kitasatospora sp. MK-1785 [Kamon 2015]
- expressed in Escherichia coli BL21(DE3) cells; Microbulbifer thermotolerans [Lee 2015a]
- expression in Escherichia coli using the pCold I vector; Microbulbifer thermotolerans [Lee 2015b]

Purification:
- 2000fold, in the presence of 2.5 M NaCl; Natronococcus sp. [Kobayashi 1992]
- His-tag affinity column chromatography; Microbulbifer thermotolerans [Lee 2015a]
- HiTrap Q column chromatography, and gel filtration; Microbacterium imperiale [Wu 2014]

Application:
- food industry (formation of type III resistant starch is affected by branch chain lengths, especially medium-length chains (DP 30-130), and it can be improved when hydrolysis by glucan 1,4 alpha-maltotriohydrolase precedes debranching. Type III resistant starch (RS3) is of particular interest as a food ingredient, because of its nutritional functionality and thermal stability in most normal cooking operations); Microbacterium imperiale [Wu 2017b]
- food industry (the enzyme may be effective in retarding starch retrogradation in baked products); Microbacterium imperiale [Wu 2017a]
- nutrition (enzyme produced on the industrial scale for the production of high maltotriose-containing syrup); Microbacterium imperiale [Takasaki 1991]

Names used:
- AMTS; Microbacterium imperiale [Wu 2014, Wu 2017a, Wu 2017b]
- AmyA; Microbulbifer thermotolerans [Lee 2015a, Lee 2015b]
- G3Amy; Kitasatospora sp. MK-1785 [Kamon 2015]
- glucan 1,4-alpha-maltotriohydrolase; Microbacterium imperiale [Wu 2014, Wu 2017a]
- maltotriose-forming exo-amylase; Kitasatospora sp. MK-1785 [Kamon 2015]
- maltotriose-producing alpha-amylase; Thermobifida fusca, Microbulbifer thermotolerans [Yang 2004, Lee 2015a]

References:
[Nakakuki 1984] Nakakuki, T.; Azuma, K.; Kainuma, K. Action patterns of various exo-amylases and the anomeric configurations of their products (1984), Carbohydr. Res., 128, 297-310.
[Takasaki 1991] Takasaki, Y.; Kitajima, M.; Tsuruta, T.; Nonoguchi, M.; Hayashi, S.; Imada, K. Studies on enzymic production of oligosaccharides. Part VI. Maltotriose-producing amylase from Microbacterium imperiale (1991), Agric. Biol. Chem., 55, 687-692.
[Kobayashi 1992] Kobayashi, T.; Kanai, H.; Hayashi, T.; Akiba, T.; Akaboshi, R.; Horikoshi, K. Haloalkaliphilic maltotriose-forming alpha-amylase from the archaebacterium Natronococcus sp. strain Ah-36 (1992), J. Bacteriol., 174, 3439-3444.
[Yang 2004] Yang, C.; Liu, W. Purification and properties of a maltotriose-producing alpha-amylase from Thermobifida fusca (2004), Enzyme Microb. Technol., 35, 254-260.
[Lee 2015a] Lee, Y.S.; Park, D.J.; Choi, Y.L. Characterization of maltotriose production by hydrolyzing of soluble starch with alpha-amylase from Microbulbifer thermotolerans DAU221 (2015), Appl. Microbiol. Biotechnol., 99, 3901-3911.
[Wu 2014] Wu, C.; Zhou, X.; Xu, Y.; Li, H.; Tian, Y.; Xu, X.; Jin, Z. Characterization and mechanism of action of Microbacterium imperiale glucan 1,4-alpha-maltotriohydrolase (2014), Carbohydr. Res., 384, 46-50.
[Lee 2015b] Lee, Y.; Park, D.; Choi, Y. Characterization of maltotriose production by hydrolyzing of soluble starch with alpha-amylase from Microbulbifer thermotolerans DAU221 (2015), Appl. Microbiol. Biotechnol., 99, 3901-3911 .
[Kamon 2015] Kamon, M.; Sumitani, J.; Tani, S.; Kawaguchi, T.; Kamon, M.; Sumitani, J.; Tani, S.; Kawaguchi, T. Characterization and gene cloning of a maltotriose-forming exo-amylase from Kitasatospora sp. MK-1785 (2015), Appl. Microbiol. Biotechnol., 99, 4743-4753 .
[Wu 2017a] Wu, C.; Zhou, X.; Tian, Y.; Xu, X.; Jin, Z. Hydrolytic mechanism of alpha-maltotriohydrolase on waxy maize starch and retrogradation properties of the hydrolysates (2017), Food Hydrocoll., 66, 136-143 .
[Wu 2017b] Wu, C.; Zhou, X.; Wei, B.; Tian, Y.; Xu, X.; Jin, Z. Effects of alpha-maltotriohydrolase hydrolysis prior to debranching on the structure and digestibility of normal maize starch (2017), Starch Staerke, 69, 1600078.